Organism: Halobacterium salinarum (strain ATCC 29341 / DSM 671 / R1)

Member: GTP-dependent dephospho-CoA kinase, gene OE_3871R, UniProt B0R6Y3, EC 2.7.1.237
  3'-dephospho-CoA + GTP = GDP + CoA + H(+) [RHEA:61156]
  Function: Catalyzes the GTP-dependent phosphorylation of the 3'-hydroxyl group of dephosphocoenzyme A to form coenzyme A (CoA).
  Evidence for the pathway: by sequence model
Member: Probable L-aspartate decarboxylase, gene mfnA (OE_1498R), UniProt B0R349, EC 4.1.1.11
  L-aspartate + H(+) = beta-alanine + CO2 [RHEA:19497]
  Cofactors: pyridoxal 5'-phosphate
  Evidence for the pathway: by sequence model
Member: 3-methyl-2-oxobutanoate hydroxymethyltransferase, gene panB (OE_3119R), UniProt B0R5P8, EC 2.1.2.11
  (6R)-5,10-methylene-5,6,7,8-tetrahydrofolate + 3-methyl-2-oxobutanoate + H2O = 2-dehydropantoate + (6S)-5,6,7,8-tetrahydrofolate [RHEA:11824]
  Cofactors: Mg(2+)
  Location: Cytoplasm
  Function: Catalyzes the reversible reaction in which hydroxymethyl group from 5,10-methylenetetrahydrofolate is transferred onto alpha-ketoisovalerate to form ketopantoate.
  Evidence for the pathway: by sequence model

Pathway: coenzyme A biosynthesis (cofactor biosynthesis) in Halobacterium salinarum (strain ATCC 29341 / DSM 671 / R1).
